Regulon: LysR regulon
Organism: Serratia proteamaculans 568
Source: RegPrecise 3
Regulator type: Transcription factor
Size: 2 genes in 2 operons
Method: comparative genomics reconstruction; positions are relative to the first gene's start codon
Biological process: Lysine biosynthesis
Effector: LL-2,6-Diaminopimelate
Regulator family: LysR
Regulator locus tag: Spro_3837
Regulog: LysR - Enterobacteriales

Regulated operons:
- lysA. Site: CATATCATAAATGAATAG at -107 (score 5.5). Genes: lysA (Spro_3836): Diaminopimelate decarboxylase (EC 4.1.1.20).
- lysR. Site: CTATTCATTTATGATATG at -43 (score 5.5). Genes: lysR (Spro_3837): Transcriptional activator protein LysR.
